Protein: PRMT7 (protein arginine methyltransferase 7)
Species: Homo sapiens
Database: PhosphoSitePlus regulatory sites
Protein type: EC 2.1.1.125; EC 2.1.1.126; METHYLTRANSFERASE; Methyltransferase; Methyltransferase, protein arginine; RNA processing
UniProt: Q9NVM4

Modified sites with a known effect (1):
- R531 monomethylation: FRDLWRIrSPCGDCE | function: molecular association, regulation | process: carcinogenesis, induced; cell motility, induced; transcription, inhibited | protein binding: YY1 (induced) | PMID 28188177
